MNXR123963: reaction in the MetaNetX namespace

Reaction: beta-D-mannosyl-(C55 omega-saturated dolichyl phosphate) (MNXM147439) [side 1] = beta-D-mannosyl-(C55 omega-saturated dolichyl phosphate) (MNXM147439) [side 2]
Mass and charge balanced. Transport between compartments.
Compounds:
- beta-D-mannosyl-(C55 omega-saturated dolichyl phosphate) (MNXM147439; metacycM:CPD-17894), C61H104O9P, charge -1, SMILES C/C(=C/CC/C(C)=C\CC/C(C)=C\CC/C(C)=C\CCC(C)CCOP(=O)([O-])O[C@@H]1O[C@H](CO)[C@@H](O)[C@H](O)[C@@H]1O)CC/C=C(/C)CC/C=C(/C)CC/C=C(/C)CC/C=C(\C)CC/C=C(\C)CCCC(C)C

The same reaction in each source database:
- MetaCyc TRANS-RXN-275: beta-D-mannosyl-(C55 omega-saturated dolichyl phosphate) [inside] => beta-D-mannosyl-(C55 omega-saturated dolichyl phosphate) [outside]
- ModelSEED rxn47349: beta-D-mannosyl-(C55 omega-saturated dolichyl phosphate) [inside] = beta-D-mannosyl-(C55 omega-saturated dolichyl phosphate) [outside]
